Reactions and enzymes of one metabolic pathway
- phosphoglucosamine mutase (EC 5.4.2.10) [Escherichia coli K-12 glmM; Bacillus subtilis subsp. subtilis str. 168 glmM]; phosphoglucomutase (alpha-D-glucose-1,6-bisphosphate-dependent) (EC 5.4.2.2) [Homo sapiens PGM1, PGM2; Mus musculus Pgm1, Pgm2; Saccharomyces cerevisiae S288C PGM1, PGM2; Escherichia coli K-12 pgm; Arabidopsis thaliana At1g23190, At1g70730, PGMP; Bacillus subtilis subsp. subtilis str. 168 pgcA]; phosphoacetylglucosamine mutase (EC 5.4.2.3) [Homo sapiens PGM3; Mus musculus Pgm3; Saccharomyces cerevisiae S288C PCM1; Arabidopsis thaliana DRT101]; phosphoglucomutase (glucose-cofactor) (EC 5.4.2.5); phosphomannomutase (EC 5.4.2.8) [Homo sapiens PMM1, PMM2; Mus musculus Pmm1, Pmm2; Saccharomyces cerevisiae S288C SEC53; Escherichia coli K-12 manB; Arabidopsis thaliana PMM]: alpha-D-glucose 1-phosphate = D-glucose 6-phosphate
   note: natural substrates
   ids: KEGG R08639; MetaCyc PHOSPHOGLUCMUT-RXN,RXN-16999; SABIO-RK 12817,7674; BRENDA BR18,BS1162
- UDP-N-acetylglucosamine diphosphorylase (EC 2.7.7.23) [Homo sapiens UAP1; Mus musculus Uap1; Saccharomyces cerevisiae S288C QRI1; Escherichia coli K-12 glmU; Arabidopsis thaliana GLCNAC1PUT1, GLCNAC1PUT2; Bacillus subtilis subsp. subtilis str. 168 glmU]; glucose-1-phosphate thymidylyltransferase (EC 2.7.7.24) [Escherichia coli K-12 rfbA, rffH; Bacillus subtilis subsp. subtilis str. 168 rmlA]; nucleoside-triphosphate-aldose-1-phosphate nucleotidyltransferase (EC 2.7.7.28); glucose-1-phosphate cytidylyltransferase (EC 2.7.7.33) [Bacillus subtilis subsp. subtilis str. 168 yfnH]; glucuronate-1-phosphate uridylyltransferase (EC 2.7.7.44); UTP-monosaccharide-1-phosphate uridylyltransferase (EC 2.7.7.64) [Arabidopsis thaliana USP]; UDP-N-acetylgalactosamine diphosphorylase (EC 2.7.7.83) [Homo sapiens UAP1; Mus musculus Uap1; Arabidopsis thaliana GLCNAC1PUT1, GLCNAC1PUT2]; UTP-glucose-1-phosphate uridylyltransferase (EC 2.7.7.9) [Homo sapiens UGP2; Mus musculus Ugp2; Saccharomyces cerevisiae S288C UGP1, YHL012W; Escherichia coli K-12 galF, galU; Arabidopsis thaliana GLCNAC1PUT2, UGP1, UGP2, UGP3; Bacillus subtilis subsp. subtilis str. 168 gtaB, yngB, ytdA]: UTP + alpha-D-glucose 1-phosphate = diphosphate + UDP-glucose
   note: UDP-sugar pyrophosphorylase; natural substrates
   ids: KEGG R00289,R08845; MetaCyc GLUC1PURIDYLTRANS-RXN; SABIO-RK 68,8973; BRENDA BR47905,BR48768,BS383404
Gene names in square brackets are Swiss-Prot proteins with that EC number.

Pathway: UDP-alpha-D-glucose biosynthesis (MetaCyc pathway; reactions matched in BKMS-react)